OptFlux repository model iCyp752: Vitamin B12 metabolism
Organism: an organism that the file does not name
1 reaction and 1 gene.
The model file names no subsystems; reactions are grouped by the subsystem or pathway that their identifiers have in BiGG, VMH, KEGG or MetaCyc, so a group may be only a fragment of its pathway.

1. threonine-phosphate decarboxylase (THRPD)
   H+ + L-Threonine phosphate => CO2 + (R)-1-Aminopropan-2-yl phosphate  (cytosol)
   Genes: PCC8801_2936